Biosynthesis of mersacidin in Bacillus sp. HIL-Y85/54728

Organism: Bacillus sp. HIL-Y85/54728 (NCBI taxon 69002)
Biosynthetic class: ribosomal, RiPP (RiPP type Lanthipeptide)
Locus: AJ250862.2
Annotation: completeness unknown, quality questionable.

Compounds
- mersacidin: C80H128N20O21S4, 1832.8446 Da; SMILES CC[C@H](C)[C@@H](C(=O)NC(=C)S)NC(=O)[C@H](CS)NC(=O)[C@H](CCC(=O)O)NC(=O)C(=C)NC(=O)[C@H](CC)NC(=O)[C@H](CC(C)C)NC(=O)[C@@H](CC)NC(=O)[C@H](CS)NC(=O)[C@H](C(C)C)NC(=O)CNC(=O)CNC(=O)CNC(=O)CNC(=O)[C@@H]1CCCN1C(=O)[C@H](CC(C)C)NC(=O)[C@@H](CC)NC(=O)[C@H](CC2=CC=CC=C2)NC(=O)[C@@H](CC)NC(=O)[C@H](CS)N; bioactivity: antibacterial; database ids pubchem:16132433

Genes, in cluster order
- mrsK2 (CAB60253.1): MrsK2 protein. predicted role: regulatory
- mrsR2 (CAB60254.1): MrsR2 protein. predicted role: regulatory
- mrsF (CAB60255.1): MrsF protein. predicted role: transport
- mrsG (CAB60256.2): MrsG protein
- mrsE (CAB60257.1): MrsE protein
- mrsA (CAB60258.1): MrsA protein
- mrsR1 (CAB60259.1): MrsR1 protein
- mrsD (CAB60260.1): MrsD protein. predicted role: biosynthetic, additional; domains Flavoprotein
- mrsM (CAB60261.1): MrsM protein. predicted role: biosynthetic; domains DUF4135, LANC_like
- mrsT (CAB60262.1): MrsT protein. predicted role: transport; domains Peptidase_C39

References: PMID 10831439, PMID 2181159